ferric ammonium citrate
Rattus norvegicus, Comparative Toxicogenomics Database, MeSH C013531

Ferric ammonium citrate results in increased expression of protein:
- Cdkn1a, Cdkn2a, Fth1, Ftl1, Glb1, H2ax, Tp53 (PMID 38483099)
- Acp5 (PMID 36087815)
- Hmox1 (PMID 16439612)

Ferric ammonium citrate results in decreased expression of protein:
- Ireb2 (PMID 17469137)
- Sod2 (PMID 36087815)

Ferric ammonium citrate results in increased expression of mRNA:
- Slc40a1 (PMID 19913091)

Interactions in context:
- Silybin inhibits the reaction [ferric ammonium citrate results in increased expression of ACP5 protein] (PMID 36087815)
- N-(2-(4-bromocinnamylamino)ethyl)-5-isoquinolinesulfonamide inhibits the reaction [ferric ammonium citrate results in increased expression of HMOX1 protein] (PMID 16439612)
- Silybin inhibits the reaction [ferric ammonium citrate results in decreased expression of SOD2 protein] (PMID 36087815)

Effects on cell and tissue processes:
- ferric ammonium citrate results in decreased cell population proliferation, in Mesangial Cells, Cell Line (PMID 38483099)
- alpha-Tocopherol inhibits the reaction [ferric ammonium citrate results in increased membrane lipid catabolic process], in Myocardium, Cells, Cultured (PMID 2769018)
- Ascorbic Acid affects the reaction [ferric ammonium citrate results in increased membrane lipid catabolic process], in Myocardium, Cells, Cultured (PMID 2769018)
- ferric ammonium citrate results in increased membrane lipid catabolic process, in Myocardium, Cells, Cultured (PMID 2769018)
- ferric ammonium citrate results in decreased positive regulation of bone trabecula formation, in Femur Neck (PMID 36087815)
- Silybin inhibits the reaction [ferric ammonium citrate results in decreased positive regulation of bone trabecula formation], in Femur Neck (PMID 36087815)
